THRA
Organism: Homo sapiens
Protein name: Thyroid hormone receptor alpha

Ligands in cell-cell communication lists:
1. Liothyronine: listed by MEBOCOST, MetaLinksDB; metabolite nuclear receptor; metabolite activation; metabolite binding; score 994; metabolite inhibition
2. 17-Epiestriol: listed by MetaLinksDB; metabolite binding; score 393
3. 17-Hydroxyprogesterone: listed by MetaLinksDB; metabolite binding; score 443
4. 17a-Ethynylestradiol: listed by MetaLinksDB; metabolite binding; score 230
5. 5b-Dihydrotestosterone: listed by MetaLinksDB; metabolite binding; score 212
6. 9-cis-Retinoic acid: listed by MetaLinksDB; metabolite binding; score 349
7. Aldosterone: listed by MetaLinksDB; metabolite binding; score 358
8. Androstanedione: listed by MetaLinksDB; metabolite binding; score 290
9. Androstenedione: listed by MetaLinksDB; metabolite binding; score 284
10. Androstenol: listed by MetaLinksDB; metabolite binding; score 512; score 503
11. Bexarotene: listed by MetaLinksDB; metabolite binding; score 274
12. Budesonide: listed by MetaLinksDB; metabolite binding; score 322
13. Calcitriol: listed by MetaLinksDB; metabolite binding; score 518
14. Cholic acid: listed by MetaLinksDB; metabolite binding; score 388
15. Crustecdysone: listed by MetaLinksDB; metabolite binding; score 334
16. DIO3+TG: listed by OmniPath ligrecextra
17. Danazol: listed by MetaLinksDB; metabolite binding; score 347
18. Desoximetasone: listed by MetaLinksDB; metabolite binding; score 389
19. Dexamethasone: listed by MetaLinksDB; metabolite binding; score 300
20. Dihydrotestosterone: listed by MetaLinksDB; metabolite binding; score 436
21. Epitestosterone: listed by MetaLinksDB; metabolite binding; score 291
22. Estradiol: listed by MetaLinksDB; metabolite binding; score 519
23. Ethynodiol Diacetate: listed by MetaLinksDB; metabolite binding; score 351
24. Flunisolide: listed by MetaLinksDB; metabolite binding; score 294
25. Fluocinonide: listed by MetaLinksDB; metabolite binding; score 437
26. Fluorometholone: listed by MetaLinksDB; metabolite binding; score 249
27. Flurandrenolide: listed by MetaLinksDB; metabolite binding; score 346
28. Fluticasone propionate: listed by MetaLinksDB; metabolite binding; score 385
29. HDGF (Hepatoma-derived growth factor): listed by Qiao 2014
30. Isoursodeoxycholic acid: listed by MetaLinksDB; metabolite binding; score 393
31. Lithocholic acid: listed by MetaLinksDB; metabolite binding; score 518
32. Methyltestosterone: listed by MetaLinksDB; metabolite binding; score 352
33. Mifepristone: listed by MetaLinksDB; metabolite binding; score 571
34. Nandrolone: listed by MetaLinksDB; metabolite binding; score 363
35. Norethindrone: listed by MetaLinksDB; metabolite binding; score 446
36. Oleic acid: listed by MetaLinksDB; metabolite binding; score 388
37. PA(16:0/16:0): listed by MetaLinksDB; metabolite binding; score 484
38. Prednisolone: listed by MetaLinksDB; metabolite binding; score 306
39. Progesterone: listed by MetaLinksDB; metabolite binding; score 441
40. Spironolactone: listed by MetaLinksDB; metabolite binding; score 227
41. Stanozolol: listed by MetaLinksDB; metabolite binding; score 301
42. Sulfate: listed by MetaLinksDB; metabolite binding; score 800
43. T3 (made or released through DIO3+TG): listed by CellChatDB v2; Triiodothyronine signalling; non-protein signaling
44. Testosterone: listed by MetaLinksDB; metabolite binding; score 415
45. Testosterone Propionate: listed by MetaLinksDB; metabolite binding; score 310
46. Thyroxine: listed by MEBOCOST; metabolite nuclear receptor
47. Triiodothyronine (made or released through DIO3+TG): listed by CellPhoneDB v5; Signaling by Triiodothyronine; ligand-receptor
48. all-trans-Retinoic acid: listed by MetaLinksDB; metabolite binding; score 614